A compound

Properties
Formula: C27H44O13
Exact mass: 576.2782
Mol weight: 576.63

This compound is Atractyloside I.
KEGG compound C17866

Cross-references
PubChem: 163311867
